MNXR192580: L-galactono-1,4-lactone:oxygen 3-oxidoreductase

Reaction: L-galactono-1,4-lactone + O2 = H(+) + L-ascorbate + H2O2
Mass and charge balanced.
Compounds:
- L-galactono-1,4-lactone (MNXM1105119; chebi:17464), C6H10O6, charge 0, SMILES O=C1O[C@H]([C@@H](O)CO)[C@@H](O)[C@@H]1O
- O2 (MNXM735438; chebi:15379), O2, charge 0, SMILES O=O
- H(+) (MNXM1; mnx:PROTON), H, charge 1, SMILES [H+]
- L-ascorbate (MNXM727871; chebi:38290), C6H7O6, charge -1, SMILES O=C1O[C@H]([C@@H](O)CO)C([O-])=C1O
- H2O2 (MNXM732620; chebi:16240), H2O2, charge 0, SMILES [H]OO[H]
EC numbers: 1.3.3.12 (L-galactonolactone oxidase)

The same reaction in each source database:
- KEGG R00643 (L-galactono-1,4-lactone:oxygen 3-oxidoreductase): L-Galactono-1,4-lactone + Oxygen <=> Ascorbate + Hydrogen peroxide
- MetaCyc 1.3.3.12-RXN: L-galactono-1,4-lactone + dioxygen => H+ + L-ascorbate + hydrogen peroxide
- Rhea 20617: L-galactono-1,4-lactone + O2 = L-ascorbate + H2O2 + H(+)
- ModelSEED rxn00445 (L-Galactono-1,4-lactone:oxygen 3-oxidoreductase; L-galactono-1,4-lactone oxidase; L-galactono-1,4-lactone:oxygen 3-oxidoreductase; L-galactonolactone oxidase; R00643): O2 + L-Galactono-1,4-lactone = H2O2 + L-Ascorbate + H+
